FMP40 (SGD:S000006143)
GO-CAM causal activity model. Organism: Saccharomyces cerevisiae S288C.

Other statements:
- FMP40 (located in mitochondrion) [high throughput direct assay: PMID 14562095]